MNXR177962: RXNQT-4337.c

Reaction: 7-(methylsulfanyl)heptyl-glucosinolate = 7-(methylsulfinyl)heptyl-glucosinolate
Not balanced or not checked.
Compounds:
- 7-(methylsulfanyl)heptyl-glucosinolate (MNXM726208; metacycM:CPDQT-296), C15H28NO9S3, charge -1, SMILES CSCCCCCCC/C(=N/OS(=O)(=O)[O-])S[C@@H]1O[C@H](CO)[C@@H](O)[C@H](O)[C@H]1O
- 7-(methylsulfinyl)heptyl-glucosinolate (MNXM729352; metacycM:CPDQT-295), C15H28NO10S3, charge -1, SMILES CS(=O)CCCCCCC/C(=N/OS(=O)(=O)[O-])S[C@@H]1O[C@H](CO)[C@@H](O)[C@H](O)[C@H]1O

The same reaction in each source database:
- ModelSEED rxn27063 (RXNQT-4337.c): 7-Methylthioheptyl glucosinolate = 7-methylsulfinylheptyl glucosinolate
